ATP-binding protein involved in chromosome partitioning
KEGG ortholog K03593
Symbol: mrp, NUBPL

Diseases
Mitochondrial complex I deficiency (H00473)

Functional classification
KEGG Orthology (KO) > Brite Hierarchies > Protein families: genetic information processing > Chromosome and associated proteins
KEGG Orthology (KO) > Brite Hierarchies > Protein families: genetic information processing > Mitochondrial biogenesis
Chromosome and associated proteins > Prokaryotic type > Chromosome partitioning proteins > Other chromosome partitioning proteins
Mitochondrial biogenesis > Mitochondrial quality control factors > Mitochondrial respiratory chain complex assembly factors > Complex-I assembly factors

Genes in model organisms
Homo sapiens (human): NUBPL
Mus musculus (house mouse): Nubpl
Drosophila melanogaster (fruit fly): Nubpl
Arabidopsis thaliana (thale cress): INDH
Escherichia coli K-12 MG1655: mrp
Bacillus subtilis subsp. subtilis 168: salA
Rattus norvegicus (rat): Nubpl
Danio rerio (zebrafish): nubpl
Oryza sativa japonica (Japanese rice): 9271868
Mycobacterium tuberculosis H37Rv: mrp
Pseudomonas aeruginosa PAO1: PA3481
Synechocystis sp. PCC 6803: slr0067

Cross-references
COG: COG0489

References
Boyd JM et al. Bacterial ApbC protein has two biochemical activities that are required for in vivo function. J Biol Chem 284:110-8 (2009) doi:10.1074/jbc.M807003200
Calvo SE et al. High-throughput, pooled sequencing identifies mutations in NUBPL and FOXRED1 in human complex I deficiency. Nat Genet 42:851-8 (2010) doi:10.1038/ng.659
